# sepantronium bromide
Type: chemical
Organism: Homo sapiens
Identifier: CHEBI:139608

Targets:
1. sepantronium bromide (chemical) down-regulates the activity of BIRC5 by chemical inhibition. PMID 25659731